MNXR123037: RXN-9861.c

Reaction: (+)-2-chloromuconolactone = H(+) + (2E,4Z)-2-chloromuconate
Mass and charge balanced.
Compounds:
- (+)-2-chloromuconolactone (MNXM13412; metacycM:CPD-10639), C6H4ClO4, charge -1, SMILES O=C([O-])C[C@H]1C=C(Cl)C(=O)O1
- H(+) (MNXM1; mnx:PROTON), H, charge 1, SMILES [H+]
- (2E,4Z)-2-chloromuconate (MNXM735967; chebi:19504), C6H3ClO4, charge -2, SMILES O=C([O-])/C=C\C=C(\Cl)C(=O)[O-]
EC numbers: 5.5.1.7 (chloromuconate cycloisomerase)

The same reaction in each source database:
- MetaCyc RXN-9861: (+)-2-chloromuconolactone <=> 2-chloro-cis,cis-muconate + H+
- ModelSEED rxn25895 (RXN-9861.c): H+ + 2-Chloro-cis,cis-muconate = (+)-2-chloromuconolactone
